Pathway figure: Pathways of cell envelope biosynthesis and relationship with YhcB
Paper: Loss of YhcB results in dysregulation of coordinated peptidoglycan, LPS and phospholipid synthesis during Escherichia coli cell growth. Emily C. A. Goodall, et al. PLoS Genet. 2021 Dec;17(12):e1009586. PMC8741058, F11

Caption: (A) Schematic overview of the relationships between the biosynthetic pathways of individual components of the cell envelope. (B) A schematic of the imbalanced cell envelope of a yhcB mutant in comparison to wild-type (WT). The yhcB mutant suffers from defects in OM asymmetry, excessive phospholipid synthesis and altered crosslinking in the peptidoglycan layer. (C) The positional context of YhcB in conjunction with the reported protein interaction partners of YhcB in situ. YhcB interacts with both the elongasome (amber; depicted here as mediated via RodZ, but YhcB is reported to interact with RodA, MreD and MreC in addition to RodZ) and LapA from the complex that regulates LpxC degradation (grey). YhcB is spatially positioned to coordinate peptidoglycan expansion with LPS export, represented by the solid black double arrow. For simplicity, the LPS biosynthesis pathway has been replaced by a dashed arrow from LpxC, which exacts the first committed step of LPS synthesis, to the Lpt bridge, which facilitates LPS export. Abbreviations: Enterobacterial Common Antigen (ECA); Lipopolysaccharide (LPS); Peptidoglycan (PG); Phospholipid (PL); Undecaprenyl phosphate (Und-P); Undecaprenyl diphosphate (Und-PP); Uridine diphosphate (UDP); N-acetylglucosamine (G); N-acetylmuramic acid (M); Acyl Carrier Protein (ACP). Interaction of YhcB with RodZ and LapA has been reported by Li et al. [] and Hu et al. [].
